Curated chemical-gene interactions, Comparative Toxicogenomics Database
Organism: Mus musculus

Effects on cell and tissue processes:
- the compound results in decreased membrane lipid catabolic process (PMID 8892265)

Compound: 6-methoxytryptoline (MeSH C002272)
